Structure of CagA and signaling cross-talk between VacA and CagA
Molecular cross-talk between Helicobacter pylori and human gastric mucosa. Vittorio Ricci, et al. World J Gastroenterol. 2011 Mar 21;17(11):1383-1399. PMC3070011, F6

Structure of CagA and signaling cross-talk between VacA and CagA. A: CagA encompasses two fragments: the N-terminal 100-kDa fragment may contain the cell binding domain [to phosphatidylserine (PS)?]. Cleavage of CagA may take place just at the beginning of the first EPIYA motif, which can be tyrosine-phosphorylated by the c-Src tyrosine kinase. The C-terminal portion of CagA, which contains all the signaling activity of the molecule, may have a different molecular mass (up to 45 kDa) due to the repetition of the EPIYA-containing domain; B: CagA produced within the bacterium is transferred in the external medium by the type IV secretion system (TFSS) machinery. Two possibilities for CagA transfer into the target epithelial cell: (a) by binding to an integrin (INT), the TFSS punches the cell membrane and injects CagA; or (b) the TFSS induces the flipping of PS on the outer cell surface. By its 100-kDa N-terminal fragment, CagA binds PS and, upon endocytosis, which is transferred into the gastric cells. In the cytosol, the CagA signaling domain can be tyrosine-phosphorylated (+YP) and inhibits the c-Src kinase activity that is required to allow the transfer of VacA from glycosylphosphatidylinositol-anchored protein-enriched early endosomal compartments (GEECs) to early endosomes (EEs). This blocks vacuolation in late endosomes (LEs) and mitochondria (M)-dependent apoptosis induced by VacA. In an unphosphorylated (-YP) state, CagA activates mitogen-activated protein (MAP)/extracellular signal-regulated kinase (ERK) and nuclear factor (NF)-κB anti-apototic and pro-inflammatory pathways, which also counteract VacA-induced apoptosis. VacA interferes with epidermal growth factor (EGF) receptor (EGFR) activation and endocytosis, thus impairing the signaling pathway that is triggered by this receptor. Free EGFR ligands (EGF) are liberated from the cell-surface-bound molecules via cleavage triggered by Helicobacter pylori (H. pylori). TJ: Tight junction.
